purine metabolism in Escherichia coli O157:H7 str. EC4115
Subsystem of iECH74115_1262, a genome-scale metabolic model of Escherichia coli O157:H7 str. EC4115. It holds 1 reaction and 1 gene.

- ATP + DAMP ⇌ ADP + DADP in the cytosol. Deoxyadenylate kinase (EC 2.7.4.11, 2.7.4.13, 2.7.4.3), encoded by adk [ECH74115_0566].